Organism: Escherichia coli O157:H7 (strain EC4115 / EHEC)

Sub-pathway: S-adenosyl-L-methionine from L-methionine
Step 1 of 1: S-adenosylmethionine synthase, gene metK (ECH74115_4244), UniProt B5YQD9, EC 2.5.1.6
  L-methionine + ATP + H2O = S-adenosyl-L-methionine + phosphate + diphosphate [RHEA:21080]
  Cofactors: Mg(2+), K(+)
  Location: Cytoplasm
  Evidence for the pathway: by sequence model

Pathway: S-adenosyl-L-methionine biosynthesis (amino-acid biosynthesis) in Escherichia coli O157:H7 (strain EC4115 / EHEC).
